Text mining of the figure suggests these Homo sapiens genes: LMNA, SRF, RHO

Caption: A) Mesenchymal stem cells (MSCs) cultured on soft substrates exhibit a low contractility phenotype: low spread area, poorly developed focal adhesions (FAs) and stress fibers, and lower levels of lamin-A,C in the nuclear lamina. B) Lamin-A,C level is regulated by tension-dependent kinase activity. Low tension allows lamin to be phosphorylated, leading to increased solubility and turn-over. The filamentous lamina is thus maintained in a state appropriate to the mechanical environment of the nucleus. C) On soft substrates, transcription factor (TF) RARG remains in the cytoplasm, reducing transcription of the lamin-A,C gene (LMNA) and favoring adipogenesis, an effect enhanced by agonists to the retinoic acid (RA) pathway. TF YAP/TAZ also remains cytoplasmic, favoring adipose and neuronal lineages over osteogenesis. D) By contrast, MSCs that have been cultured on stiff substrates have a high contractility phenotype: high spread area, well developed FAs and stress fibers, high levels of TF serum response factor (SRF), and a nuclear lamina rich in lamin-A,C. E) High tension on the nuclear lamina inhibits phosphorylation and turn-over of lamin-A,C. F) The contractility of the acto-myosin cytoskeleton is regulated in response to substrate stiffness by the Rho/ROCK signalling cascade. G) On stiff substrates, TF RARG translocates to the nucleus, increasing transcription of LMNA and driving osteogenesis, an effect enhanced by the addition of antagonists to the RA pathway. YAP/TAZ levels in the nucleus are also increased, favoring osteogenesis over adipogenic or chondrogenic cell fates.
Paper: Stem cell mechanobiology: diverse lessons from bone marrow. Irena L. Ivanovska, et al. Trends Cell Biol. ;25(9):523-532. PMC4555184, F3
Pathway figure: Stem cell mechanobiology: diverse lessons from bone marrow
